Causal activity model. Organism: Saccharomyces cerevisiae S288C.

1. activity of NCE102 [PMID 33114062]
   is causally upstream of or within step 2 (vacuole fusion) [PMID 33114062]

2. vacuole fusion
   occurs in: membrane raft [PMID 33114062]; vacuolar membrane [PMID 33114062]

Gene products: NCE102

Model: enabled by NCE102 Scer